A biochemical reaction

[Equation]
Lanosterol + 3 [Reduced NADPH---hemoprotein reductase] + 3 Oxygen <=> 4,4-Dimethyl-5alpha-cholesta-8,14,24-trien-3beta-ol + Formate + 3 [Oxidized NADPH---hemoprotein reductase] + 4 H2O

[Compounds]
* H2O (C00001, H2O)
* Oxygen (C00007, O2)
* Formate (C00058, CH2O2)
* Lanosterol (C01724, C30H50O)
* [Reduced NADPH---hemoprotein reductase] (C03024)
* [Oxidized NADPH---hemoprotein reductase] (C03161)
* 4,4-Dimethyl-5alpha-cholesta-8,14,24-trien-3beta-ol (C11455, C29H46O)

[Substrate-product pairs]
* Lanosterol / 4,4-Dimethyl-5alpha-cholesta-8,14,24-trien-3beta-ol (RC01442)

[Pathways]
* Steroid biosynthesis (map00100)
* Metabolic pathways (map01100)
* Biosynthesis of secondary metabolites (map01110)

[Modules]
* Cholesterol biosynthesis, FPP => cholesterol (M00101)
* Ergocalciferol biosynthesis, FPP => ergosterol/ergocalciferol (M00102)

Name of this reaction: lanosterol,[reduced NADPH---hemoprotein reductase]:oxygen oxidoreductase (14-methyl cleaving)
KEGG reaction R05640

[Enzymes]
* sterol 14alpha-demethylase (EC 1.14.14.154)

[Orthologs]
* sterol 14alpha-demethylase (CYP51, K05917): human CYP51A1; budding yeast ERG11; Arabidopsis CYP51G1

[Cross-references]
* RHEA: 25289
